Organism: Homo sapiens

Receptors in cell-cell communication lists:
1. NR3C1 (Glucocorticoid receptor): listed by MetaLinksDB; metabolite binding; score 800; metabolite activation

Ligand: Difluprednate